Campestanol + Oxygen + Reduced acceptor <=> 6alpha-Hydroxycampestanol + H2O + Acceptor
KEGG reaction R07467

[Equation]
Campestanol + Oxygen + Reduced acceptor <=> 6alpha-Hydroxycampestanol + H2O + Acceptor

[Compounds]
  H2O (C00001, H2O)
  Oxygen (C00007, O2)
  Acceptor (C00028)
  Reduced acceptor (C00030)
  Campestanol (C15787, C28H50O)
  6alpha-Hydroxycampestanol (C15788, C28H50O2)

[Substrate-product pairs]
  Campestanol / 6alpha-Hydroxycampestanol (RC00661)

[Pathways]
  Brassinosteroid biosynthesis (map00905)
  Metabolic pathways (map01100)
  Biosynthesis of secondary metabolites (map01110)

[Comment]
  Physiologia Plantarum 126:539-548,2006
